MNXR187281: deoxyribonuclease II

Reaction: 3-phosphooligo-deoxyribonucleotides (MNXM1091398) + 5-Dephospho-DNA (MNXM729143) = Double-Stranded-DNAs (MNXM732080) + H2O (WATER)
Not balanced or not checked.
Compounds:
- 3-phosphooligo-deoxyribonucleotides (MNXM1091398; seedM:cpd36388), C5H7O9P2*2, charge -3, SMILES [*]OP(=O)([O-])OC[C@H]1O[C@@H]([*])C[C@@H]1OP(=O)([O-])[O-]
- 5-Dephospho-DNA (MNXM729143; seedM:cpd22130), C5H8O6P*2, charge -1, SMILES [*]OP(=O)([O-])O[C@H]1C[C@H]([*])O[C@@H]1CO
- Double-Stranded-DNAs (MNXM732080; seedM:cpd26983), C30H42O38P8*10, charge -8, SMILES [*]OP(=O)([O-])OC[C@H]1O[C@@H]([*])C[C@@H]1OP(=O)([O-])OC[C@H]1O[C@@H]([*])C[C@@H]1OP(=O)([O-])OC[C@H]1O[C@@H]([*])C[C@@H]1OP(=O)([O-])O[*].[*]OP(=O)([O-])OC[C@H]1O[C@@H]([*])C[C@@H]1OP(=O)([O-])OC[C@H]1O[C@@H]([*])C[C@@H]1OP(=O)([O-])OC[C@H]1O[C@@H]([*])C[C@@H]1OP(=O)([O-])O[*]
- H2O (WATER; mnx:WATER), H2O, charge 0, SMILES [H]O[H]
EC numbers: 3.1.22.1 (deoxyribonuclease II)

The same reaction in each source database:
- ModelSEED rxn47130: H2O + Double-Stranded-DNAs = 5-Dephospho-DNA + 3-phosphooligo-deoxyribonucleotides
